L-arginine degradation via AST pathway in Sorangium cellulosum (strain So ce56) (Polyangium cellulosum (strain So ce56))

Class: Amino-acid degradation

Sub-pathway: L-glutamate and succinate from L-arginine
Step 4 of 5: N-succinylglutamate 5-semialdehyde dehydrogenase, gene astD (sce0676), UniProt A9EN94, EC 1.2.1.71
  N-succinyl-L-glutamate 5-semialdehyde + NAD(+) + H2O = N-succinyl-L-glutamate + NADH + 2 H(+) [RHEA:10812]
  Evidence for the pathway: by sequence model
